ERB 041
Danio rerio, Comparative Toxicogenomics Database, MeSH C478102

ERB 041 results in increased activity of protein:
- esr1 (PMID 25106122)
